Initial triggering of complement
Signed pathway graph from Reactome. Organism: Homo sapiens.
Genes (2): C2, C4A

- UniProt:P0C0L4 C4A subunit 680 756 680-756 is released or formed from C4
- UniProt:P0C0L4 C4A subunit 757 1446 757-1446 is released or formed from C4
- UniProt:P0C0L4 C4A subunit 1454 1744 1454-1744 is released or formed from C4
- UniProt:P0C0L4 C4A subunit 20 675 20-675 is released or formed from C4
- C2 activates or gives rise to (+) C2
- C4b:C2b complex is a complex of UniProt:P0C0L4 C4A subunit 757 1446 757-1446, C2